Relations of Homo sapiens CROT in HumanCyc, through Pathway Commons
Pathway Commons derived these pairs by rule from the database's reactions. Any PMIDs belong to those reactions, and may not test the pair.

CROT catalyses a step that follows the step catalysed by BBOX1 [PMID 9753662, 10486279]; CPT1A [PMID 9691089, 10486279]; CPT1B [PMID 9344464, 10486279]; CPT1C [PMID 10486279]; CPT2 [PMID 1528846, 10486279]; VDAC1 [PMID 10486279]; VDAC2 [PMID 10486279]; VDAC3 [PMID 10486279].
CROT catalyses a step that precedes the step catalysed by AACS [PMID 10486279]; ABHD14B [PMID 10486279, 31478652]; ACAA1 [PMID 2005, 1679347, 3821403, 6766863, 7487879, 7649996 and 34 more]; ACAA2 [PMID 10486279, 18371312]; ACAT1 [PMID 5725512, 10486279, 17371050]; ACAT2 [PMID 10486279, 15733928]; ACLY [PMID 10486279, 22718913]; ACSBG1 [PMID 10486279]; ACSBG2 [PMID 10486279]; ACSF3 [PMID 10486279, 21846720]; ACSL1 [PMID 2005, 7829107, 9784915, 10479480, 10486279, 10548543 and 7 more]; ACSL3 [PMID 2005, 7829107, 9784915, 10479480, 10486279, 10675551 and 6 more]; ACSL6 [PMID 10486279, 15655248]; ACSM1 [PMID 10434065, 10486279, 11470804]; ACSM3 [PMID 10486279]; ACSM4 [PMID 10486279]; ACSM5 [PMID 10486279]; ACSM6 [PMID 10486279]; ACSS1 [PMID 10486279]; ACSS2 [PMID 10486279, 10843999]; ACSS3 [PMID 10486279]; ALDH1B1 [PMID 4452359, 6137188, 7567999, 7834997, 8962082, 10486279 and 1 more]; ALDH3A1 [PMID 10486279]; ALDH3B1 [PMID 10486279]; ALDH3B2 [PMID 10486279].
CROT catalyses a step that precedes the step catalysed by ALDH6A1 [PMID 1527093, 10486279, 10947204]; BCKDHA [PMID 2365818, 3718468, 9621512, 10486279]; BCKDHB [PMID 2365818, 3718468, 9621512, 10486279]; CPT1A [PMID 9691089, 10486279]; CPT1B [PMID 9344464, 10486279]; CPT1C [PMID 10486279]; CPT2 [PMID 1528846, 10486279]; DBT [PMID 2365818, 3718468, 9621512, 10486279]; DHTKD1 [PMID 10486279, 23141293]; DLD [PMID 2365818, 3718468, 9621512, 10486279]; HADHB [PMID 7639525, 10486279]; SCP2 [PMID 2005, 1703300, 7829107, 8656081, 9245689, 10486279 and 8 more]; SLC27A2 [PMID 2005, 7829107, 9784915, 10198260, 10479480, 10486279 and 9 more]; SLC27A4 [PMID 10486279, 15653672]; SLC27A5 [PMID 10486279].
CROT controls consumption of (R)-carnitine [PMID 2005, 7829107, 10486279, 11356164, 15060085, 15464416 and 1 more]; octanoyl-CoA(4-) [PMID 10486279].
CROT controls production of O-octanoyl-L-carnitine [PMID 10486279]; coenzyme A(4-) [PMID 2005, 7829107, 10486279, 11356164, 15060085, 15464416 and 1 more].